KLF8 (Homo sapiens): relations recorded in Comparative Toxicogenomics Database
Pathway Commons computed the links between genes from records about chemicals. Many just mean that two genes share a chemical or a treatment in the cited papers.

KLF8 is affected by 17beta-estradiol [PMID 31614463]; CGP 52608 [PMID 28238834]; acrylamide [PMID 32763439]; benzo[a]pyrene [PMID 27901495]; bisphenol A [PMID 31601247]; butanal [PMID 26079696]; calcitriol [PMID 16002434]; chromium(6+) [PMID 23518002]; doxorubicin [PMID 29803840]; gemcitabine [PMID 17039268]; nickel atom [PMID 24768652]; paracetamol [PMID 26690555]; propanal [PMID 26079696]; silicon dioxide [PMID 25895662]; sodium arsenite [PMID 12377979, 29361514, 34032870]; sunitinib [PMID 31533062]; valproic acid [PMID 23179753, 27188386, 28001369].
KLF8 is in a complex with RORA.